LtbR regulon
Frankia sp. CcI3, RegPrecise 3

Biological process: Leucine biosynthesis
Regulator family: IclR
Regulator locus tag: Francci3_3622
Regulog: LtbR - Frankineae/Propionibacterineae/Pseudonocardiaceae
Regulator type: Transcription factor
Regulation mode: repressor
Size: 3 genes in 2 operons
Method: comparative genomics reconstruction; positions are relative to the first gene's start codon

Regulated operons:
- leuC-leuD. Site: CATCCCACATCATGAGACA at -78 (score 5.1). Genes: leuC (Francci3_3621): 3-isopropylmalate dehydratase large subunit (EC 4.2.1.33); leuD (Francci3_3620): 3-isopropylmalate dehydratase small subunit (EC 4.2.1.33).
- ltbR. Site: TGTCTCATGATGTGGGATG at -32 (score 5.1). Genes: ltbR (Francci3_3622): Leucine biosynthesis transcriptional regulator LtbR, IclR family.
